MNXR179749: R_RN05_m

Reaction: 2 FADH2 (MNXM1105762) + 3 ADP (MNXM40333) + O2 (MNXM735438) + 3 phosphate (MNXM9) = 2 FAD (MNXM1364149) + 3 ATP (MNXM3) + 2 H2O (WATER)
Not balanced or not checked.

The same reaction in each source database:
- ModelSEED rxn31331 (R_RN05_m): 0.5 O2 + 1.5 ADP + 1.5 Phosphate + FADH2 = H2O + 1.5 ATP + FAD
